Pathway figure: The role of telomere and telomerase activity in endometrial cancer
Paper: Telomerase and Telomeres in Endometrial Cancer. Rafah A. A. Alnafakh, et al. Front Oncol. 2019;9:344. PMC6533802, F5
Possible Homo sapiens genes, matched automatically to the figure's text: ATM

Caption: The role of telomere and telomerase activity in endometrial cancer. Hormonal imbalance (excess of Estrogen or insufficient levels of progesterone) will increase telomerase and elevate telomerase activity was described in all types of endometrial hyperplasia and in endometrial cancer. Dysfunctional telomeres results in genomic instability, the first step in endometrial carcinogenesis. Telomerase dependent pathway is the most widely reported classical telomere length maintenance mechanism but ALT pathway; telomerase independent telomere maintenance was described in some cancer types that lack telomerase activity.
